# PRMT8 (protein arginine methyltransferase 8)

Organism: Homo sapiens
Source: PhosphoSitePlus regulatory sites

Modified sites with a known effect (2):
- R58 monomethylation: TQPSCPGrGKMSKLL | function: enzymatic activity, altered | protein binding: PRMT8 (induced) | note: automethylation | PMID 17925405
- R73 dimethylation: NPEEMTSrDYYFDSY | function: enzymatic activity, altered | protein binding: PRMT8 (induced) | note: automethylation | PMID 17925405

Protein type: EC 2.1.1.-; METHYLTRANSFERASE; Methyltransferase; Methyltransferase, protein arginine
UniProt: Q9NR22
